A mathematical model

Component R
  values: R = 0.00077 picomolar
  d(R)/dtime = DR * pi_C - DB / pi_C * R
Component B
  values: B = 0.00073 picomolar
  d(B)/dtime = DB / pi_C * R - kB * B + f
  f = {0.0001 if time > 20 and time <= 80; otherwise 0}
Component C
  values: C = 0.00091 picomolar
  d(C)/dtime = DC * pi_L - DA * pi_C * C
Component pi_L
  values: k1 = 0.01 second order rate constant, k2 = 10 first order rate constant, k3 = 0.00058 second order rate constant, k4 = 0.017 first order rate constant, K = 10 picomolar, ko = 0.35 first order rate constant, Io = 0 flux, IL = 0 flux, rL = 1000 flux, KOP = 200000 picomole day picomole cells, KLP = 3e+06 picomole picomole cells
  pi_L = k3 / k4 * KLP / 1 * pi_P * B / (1 + k3 * K / k4 + k1 / (k2 * ko) * (KOP / 1 / pi_P * R + Io)) * (1 + IL / rL)
Component model_parameters
  values: DA = 0.7 first order rate constant, DC = 0.0021 flux, DR = 0.0007 flux, kB = 0.189 first order rate constant, f0 = 0.05, dB = 0.7 first order rate constant, IP = 0 flux, kP = 86 first order rate constant, C_s = 0.005 picomolar, SP = 250 flux, k5 = 0.02 second order rate constant, k6 = 3 first order rate constant
  DB = f0 * dB
  pi_C = (C + f0 * C_s) / (C + C_s)
  pi_P = (P + P_0) / (P + P_s)
  P = IP / kP
  P_0 = SP / kP
  P_s = k6 / k5

This is Modeling the interactions between osteoblast and osteoclast activities in bone remodeling (CellML model, repository ModelEngineering/ExplorerSB).

Publication: PMID 15234198

This CellML model represents an extension of the core model such that responding osteoblasts are being added at a constant rate from day 20 to day 80. The model runs in both OpenCell and COR to recreate the published results. The units are consistent throughout.
ABSTRACT: We propose a mathematical model explaining the interactions between osteoblasts and osteoclasts, two cell types specialized in the maintenance of the bone integrity. Bone is a dynamic, living tissue whose structure and shape continuously evolves during life. It has the ability to change architecture by removal of old bone and replacement with newly formed bone in a localized process called remodeling. The model described here is based on the idea that the relative proportions of immature and mature osteoblasts control the degree of osteoclastic activity. In addition, osteoclasts control osteoblasts differentially depending on their stage of differentiation. Despite the tremendous complexity of the bone regulatory system and its fragmentary understanding, we obtain surprisingly good correlations between the model simulations and the experimental observations extracted from the literature. The model results corroborate all behaviors of the bone remodeling system that we have simulated, including the tight coupling between osteoblasts and osteoclasts, the catabolic effect induced by continuous administration of PTH, the catabolic action of RANKL, as well as its reversal by soluble antagonist OPG. The model is also able to simulate metabolic bone diseases such as estrogen deficiency, vitamin D deficiency, senescence and glucocorticoid excess. Conversely, possible routes for therapeutic interventions are tested and evaluated. Our model confirms that anti-resorptive therapies are unable to partially restore bone loss, whereas bone formation therapies yield better results. The model enables us to determine and evaluate potential therapies based on their efficacy. In particular, the model predicts that combinations of anti-resorptive and anabolic therapies provide significant benefits compared with monotherapy, especially for certain type of skeletal disease. Finally, the model clearly indicates that increasing the size of the pool of preosteoblasts is an essential ingredient for the therapeutic manipulation of bone formation. This model was conceived as the first step in a bone turnover modeling platform. These initial modeling results are extremely encouraging and lead us to proceed with additional explorations into bone turnover and skeletal remodeling.
The original paper reference is cited below:
Modeling the interactions between osteoblast and osteoclast activities in bone remodeling, Vincent Lemaire, Frank L. Tobin, Larry D. Greller, Carolyn R. Cho, and Larry J. Suva, 2004, Journal of Theoretical Biology, 229, 293-309. PubMed ID: 15234198